Reaction: taurine [side 1] = taurine [side 2]
Mass and charge balanced. Transport between compartments.

The same reaction in each source database:
- BiGG: Taurine C2H7NO3S [model boundary] = Taurine C2H7NO3S [cytosol]
- BiGG: Taurine C2H7NO3S [model boundary] = Taurine C2H7NO3S [extracellular]
- BiGG: Taurine C2H7NO3S [extracellular] = Taurine C2H7NO3S [cytosol]
- BiGG: Taurine C2H7NO3S [periplasm] = Taurine C2H7NO3S [extracellular]
- BiGG: Taurine C2H7NO3S [peroxisome] = Taurine C2H7NO3S [cytosol]
- Rhea: taurine(out) = taurine(in)
- ModelSEED: Taurine [inside] = Taurine [outside]
- VMH: Taurine [cytosol] => Taurine [extracellular]
- VMH: Taurine [extracellular] => Taurine [periplasm]
- VMH: Taurine [cytosol] => Taurine [peroxisome]

Names: Demand for Taurine; Taurine exchange; Taurine transport; Taurine transport via diffusion (extracellular to periplasm); Neurotransmitter:Sodium Symporter (NSS); taurine transport via diffusion (extracellular to periplasm); TAURtex; taurine transport; taurine transport via diffusion; TAURt
EC numbers: 2.A.22.3.3
Source identifiers: BiGG DM_taur_c, BiGG EX_taur_e, BiGG TAURt, BiGG TAURtex, BiGG r0934, Rhea 66328, ModelSEED rxn09286, ModelSEED rxn13402, VMH TAURCHAe, VMH TAURtex, VMH r0934
MetaNetX MNXR104733
